bmrR regulon
Bacillus subtilis 168, SubtiWiki

transcriptional activator (MerR family)

Regulator gene: transcriptional regulator (MerR family)
Function: regulation of multidrug resistance
Locus: BSU_24020

Activated targets (2):
Operon bmr-bmrR
  - bmr (BSU_24010), multidrug-efflux transporter
  - bmrR (BSU_24020), transcriptional activator (MerR family)
